Reaction: 6-deoxy-6-sulfo-D-glucopyranose:NAD+ 1-oxidoreductase
KEGG reaction R11036

Equation
Sulfoquinovose + NAD+ <=> 6-Deoxy-6-sulfo-D-glucono-1,5-lactone + NADH + H+

Compounds
- NAD+ (C00003, C21H28N7O14P2)
- NADH (C00004, C21H29N7O14P2)
- H+ (C00080, H)
- Sulfoquinovose (C20829, C6H12O8S)
- 6-Deoxy-6-sulfo-D-glucono-1,5-lactone (C21064, C6H10O8S)

Substrate-product pairs
- NAD+ / NADH (RC00001)
- Sulfoquinovose / 6-Deoxy-6-sulfo-D-glucono-1,5-lactone (RC00066)

Enzymes
- sulfoquinovose 1-dehydrogenase (EC 1.1.1.390)

Cross-references
- RHEA: 47899
